# ATP1B2 protein (gene ATP1B2, UniProt A6QLL5, BMDBP02283)

Organism: Bos taurus
Type: enzyme
General function: Involved in sodium:potassium-exchanging ATPase activity
Specific function: This is the non-catalytic component of the active enzyme, which catalyzes the hydrolysis of ATP coupled with the exchange of Na(+) and K(+) ions across the plasma membrane.

## Associated metabolites
Potassium; Sodium